RUB1 (SGD:S000002546)
GO-CAM causal activity model. Organism: Saccharomyces cerevisiae S288C.

Annotated activities:
- RUB1 acts in protein neddylation [direct assay: PMID 9545234]
- RUB1 has protein tag activity [direct assay: PMID 9545234]
Other statements:
- RUB1 (located in cytoplasm) [high throughput direct assay: PMID 14562095]